1-hexadecanoyl-2-(9Z,12Z-octadecadienoyl)-sn-glycero-3-phospho-(1'-sn-glycerol) (cpd40332) in ModelSEED biochemistry

formula C40H74O10P, charge -1; SMILES CCCCC/C=C\C/C=C\CCCCCCCC(=O)O[C@H](COC(=O)CCCCCCCCCCCCCCC)COP(=O)([O-])OC[C@@H](O)CO; InChIKey ATBOMIWRCZXYSZ-WLGRLVTESA-M

Synonyms: (2S)-2,3-dihydroxypropyl (2R)-3-(hexadecanoyloxy)-2-[(9Z,12Z)-octadeca-9,12-dienoyloxy]propyl phosphate; 2-linoleoyl-1-palmitoyl-sn-glycero-3-phospho-(1'-sn-glycerol)(1-); PG(16:0/18:2(9Z,12Z))

ChEBI 72840

Formed in:
- Linoleoyl-CoA + 1-acyl-sn-glycero-3-phosphoglycerol (n-C16:0) <=> CoA + 1-hexadecanoyl-2-(9Z,12Z-octadecadienoyl)-sn-glycero-3-phospho-(1'-sn-glycerol) (rxn50440)
Consumed in:
- 1-Palmitoylglycerophosphocholine + 1-hexadecanoyl-2-(9Z,12Z-octadecadienoyl)-sn-glycero-3-phospho-(1'-sn-glycerol) <=> 1-16:0-2-18:2-phosphatidylcholine + 1-acyl-sn-glycero-3-phosphoglycerol (n-C16:0) (rxn51804)
- 1-Acyl-sn-glycerol 3-phosphate + 1-hexadecanoyl-2-(9Z,12Z-octadecadienoyl)-sn-glycero-3-phospho-(1'-sn-glycerol) <=> 1-(9Z-octadecenoyl)-2-(9Z, 12Z-octadecadienoyl)-sn-glycero-3-phosphate + 1-acyl-sn-glycero-3-phosphoglycerol (n-C16:0) (rxn56387)